Pathway: isopentenyl diphosphate biosynthesis via DXP pathway
Organism: Trichodesmium erythraeum (strain IMS101)

Class: Isoprenoid biosynthesis

Sub-pathway: isopentenyl diphosphate from 1-deoxy-D-xylulose 5-phosphate
Step 2 of 6: 2-C-methyl-D-erythritol 4-phosphate cytidylyltransferase, gene ispD (Tery_0609), UniProt Q118M1, EC 2.7.7.60
  2-C-methyl-D-erythritol 4-phosphate + CTP + H(+) = 4-CDP-2-C-methyl-D-erythritol + diphosphate [RHEA:13429]
  Evidence for the pathway: by sequence model
Step 3 of 6: 4-diphosphocytidyl-2-C-methyl-D-erythritol kinase, gene ispE (Tery_4700), UniProt Q10VR1, EC 2.7.1.148
  4-CDP-2-C-methyl-D-erythritol + ATP = 4-CDP-2-C-methyl-D-erythritol 2-phosphate + ADP + H(+) [RHEA:18437]
  Function: Catalyzes the phosphorylation of the position 2 hydroxy group of 4-diphosphocytidyl-2C-methyl-D-erythritol.
  Evidence for the pathway: by sequence model
Step 5 of 6: 4-hydroxy-3-methylbut-2-en-1-yl diphosphate synthase (ferredoxin), gene ispG (Tery_4522), UniProt Q10W70, EC 1.17.7.1
  (2E)-4-hydroxy-3-methylbut-2-enyl diphosphate + 2 oxidized [2Fe-2S]-[ferredoxin] + H2O = 2-C-methyl-D-erythritol 2,4-cyclic diphosphate + 2 reduced [2Fe-2S]-[ferredoxin] + H(+) [RHEA:26119]
  Cofactors: [4Fe-4S] cluster
  Evidence for the pathway: by sequence model
Step 6 of 6: 4-hydroxy-3-methylbut-2-enyl diphosphate reductase, gene ispH (Tery_4479), UniProt Q10WA8, EC 1.17.7.4
  isopentenyl diphosphate + 2 oxidized [2Fe-2S]-[ferredoxin] + H2O = (2E)-4-hydroxy-3-methylbut-2-enyl diphosphate + 2 reduced [2Fe-2S]-[ferredoxin] + 2 H(+) [RHEA:24488]
  dimethylallyl diphosphate + 2 oxidized [2Fe-2S]-[ferredoxin] + H2O = (2E)-4-hydroxy-3-methylbut-2-enyl diphosphate + 2 reduced [2Fe-2S]-[ferredoxin] + 2 H(+) [RHEA:24825]
  Cofactors: [4Fe-4S] cluster
  Evidence for the pathway: by sequence model
